SERPINF1 (serpin peptidase inhibitor, clade F (alpha-2 antiplasmin, pigment epithelium derived factor), member 1)
Signalling relations curated in SPIKE. Organism: Homo sapiens.

- Upstream: MYC activates (+) SERPINF1 by transcription regulation. MYC putative target genes [Zeller 2006, PMID 17093053]